linoleoyl-lipid Delta9 conjugase
KEGG ortholog K21708
Symbol: FADX
EC: 1.14.19.14
